Riboflavin biosynthesis in Nitrosospira multiformis (strain ATCC 25196 / NCIMB 11849 / C 71)

Class: Cofactor biosynthesis

Sub-pathway: riboflavin from 2-hydroxy-3-oxobutyl phosphate and 5-amino-6-(D-ribitylamino)uracil
Step 1 of 2: 6,7-dimethyl-8-ribityllumazine synthase, gene ribH (Nmul_A0011), UniProt Q2YD51, EC 2.5.1.78
  (2S)-2-hydroxy-3-oxobutyl phosphate + 5-amino-6-(D-ribitylamino)uracil = 6,7-dimethyl-8-(1-D-ribityl)lumazine + phosphate + 2 H2O + H(+) [RHEA:26152]
  Evidence for the pathway: by sequence model
